Organism: Staphylococcus aureus (strain COL)

Sub-pathway: (S)-lactate from pyruvate
Step 1 of 1: L-lactate dehydrogenase 1, gene ldh1 (SACOL0222), UniProt Q5HJD7, EC 1.1.1.27
  (S)-lactate + NAD(+) = pyruvate + NADH + H(+) [RHEA:23444]
  Location: Cytoplasm
  Function: Catalyzes the conversion of lactate to pyruvate (Potential). Appears to be the primary factor that allows S.aureus growth during nitrosative stress in both aerobically and anaerobically cultured cells (PubMed:18356528).
  Evidence for the pathway: by sequence model
Step 1 of 1: L-lactate dehydrogenase 2, gene ldh2 (SACOL2618), UniProt Q5HCV0, EC 1.1.1.27
  (S)-lactate + NAD(+) = pyruvate + NADH + H(+) [RHEA:23444]
  Location: Cytoplasm
  Function: Catalyzes the conversion of lactate to pyruvate (Potential). Contributes to S.aureus growth during nitrosative stress in both aerobically and anaerobically cultured cells, despite playing a secondary role in this resistance mechanism (PubMed:18356528).
  Evidence for the pathway: by sequence model

Pathway: pyruvate fermentation to lactate (fermentation) in Staphylococcus aureus (strain COL).
